myo7aa (ZFIN:ZDB-GENE-020709-1)
Organism: Danio rerio
Type: Gene Ontology causal activity model

Annotated activities:
- myo7aa acts causally upstream of or within detection of mechanical stimulus involved in sensory perception [mutant phenotype: PMID 9491988]
- myo7aa acts causally upstream of or within protein localization to cilium [mutant phenotype: PMID 28219986]
- myo7aa acts causally upstream of or within inner ear receptor cell stereocilium organization [mutant phenotype: PMID 10958658]
- myo7aa acts causally upstream of or within sensory organ development [mutant phenotype: PMID 15634702]
- myo7aa acts causally upstream of or within endocytosis [mutant phenotype: PMID 10526320]
- myo7aa acts causally upstream of or within hair cell differentiation [mutant phenotype: PMID 10526320]